LG 100268
Rattus norvegicus, Comparative Toxicogenomics Database, MeSH C095104

LG 100268 results in increased expression of mRNA:
- Acox1, Me1, Plin2 (PMID 16489205)

LG 100268 results in increased expression of protein:
- Plin2 (PMID 16489205)

Interactions in context:
- Oleic Acid promotes the reaction [LG 100268 results in increased expression of PLIN2 protein] (PMID 16489205)
